Candidate Homo sapiens genes, from OCR of the figure and alias matching: GRK2, MIR144, PTEN, BAX, EYA2, FOXO3, HDAC4, MTOR, GATA4, CITED4, MIR22

Caption: Mechanisms of physiological and pathological hypertrophy. IGF1-IGF1R-PI3K-Akt1 pathway plays the major role in physiological hypertrophy, while VEGF, PDGF, HGF and NRG1 also play a part. In response to exercise, cell proliferation and autophagy are enhanced while apoptosis is inhibited. Oppositely, calcineuirn-NFAT pathway and Ca2+-calmodulin contribute to pathological hypertrophy, accompanied by increased apoptosis and impaired cardiac function. Several miRNAs, lncRNAs (symbolized by square with name in it) and circRNAs (symbolized by circle with name in it) regulate hypertrophic response via targeting different molecules.
Paper: Noncoding RNAs in exercise-induced cardio-protection for chronic heart failure. Siyuan Ma, et al. EBioMedicine. 2019 Aug;46:532-540. PMC6711852, Fig. 2
Pathway figure: Physiological and pathological hypertrophy
